Gene list: DITT_AGROBACTERIUM_UP
Species: Arabidopsis thaliana
Database: PlantGSEA
Description: Upregulated by comparison of Agrobacterium (Agro)-regulated genes at 48 h with available Datasets from biotic, abiotic, and hormonal treatments on Arabidopsis (Table4 PubmedID:16776300)
Collection: Literature

Genes (44):
AT4G15610 HIR2 ACX2 AT5G39580 XTH24 BCB GPX2 AT1G55450 CER1 OSM34 AT1G61660 AT5G01210 ATBFRUCT1 PAP12 AT5G12970 C4H AT4G38540 AT1G11820 LHT1 AT1G13990 ATR2 4CL2 AO1 NIT3 TI1
PARG2 AT1G78860 AT1G78780 Kin3 FRS2 PCR2 AT2G44370 AT5G64120 CCoAOMT1 AT1G52200 GSTU19 GPX6 SHV3 PYD1 AT2G22890 AT3G61950 GSTF7 EMB1144 NRT1:2
